MNXR183530: (R)-specific secondary-alkylsulfatase (type III)

Reaction: H(+) + sulfate + Secondary-Alcohols = R-Secondary-Alkyl-Sulfate-Esters + H2O
Mass and charge balanced.
Compounds:
- H(+) (MNXM1; mnx:PROTON), H, charge 1, SMILES [H+]
- sulfate (MNXM58; chebi:16189), O4S, charge -2, SMILES O=S(=O)([O-])[O-]
- Secondary-Alcohols (MNXM681350; seedM:cpd28169), C3H6O*2, charge 0, SMILES [*]CC(O)C[*]
- R-Secondary-Alkyl-Sulfate-Esters (MNXM744308; seedM:cpd36875), C3H5O4S*2, charge -1, SMILES [*]CC(C[*])OS(=O)(=O)[O-]
- H2O (WATER; mnx:WATER), H2O, charge 0, SMILES [H]O[H]
EC numbers: 3.1.6.19 ((R)-specific secondary-alkylsulfatase (type III))

The same reaction in each source database:
- ModelSEED rxn40529: H2O + R-Secondary-Alkyl-Sulfate-Esters = Sulfate + H+ + Secondary-Alcohols
